proH to proJ operon
Bacillus subtilis 168, SubtiWiki

Genes in order:
1. proH (BSU_18480): pyrroline-5-carboxylate reductase
2. proJ (BSU_18470): glutamate 5-kinase

Sigma factor: sigA
